MNXR105516: Amino Acid-Polyamine-Organocation (APC)

Reaction: L-alanine (MNXM1105732) [side 1] + L-serine (MNXM737787) [side 2] = L-alanine (MNXM1105732) [side 2] + L-serine (MNXM737787) [side 1]
Mass and charge balanced. Transport between compartments.
Compounds:
- L-alanine (MNXM1105732; chebi:57972), C3H7NO2, charge 0, SMILES C[C@H]([NH3+])C(=O)[O-]
- L-serine (MNXM737787; chebi:33384), C3H7NO3, charge 0, SMILES [NH3+][C@@H](CO)C(=O)[O-]
EC numbers: 2.A.3.8.1

The same reaction in each source database:
- BiGG r1559 (Amino Acid-Polyamine-Organocation (APC)): L-Alanine [cytosol] + L-Serine [extracellular] = L-Serine [cytosol] + L-Alanine [extracellular]
- Rhea 74023: L-serine(out) + L-alanine(in) = L-serine(in) + L-alanine(out)
- VMH r1559: L-alanine [extracellular] + L-serine [cytosol] => L-alanine [cytosol] + L-serine [extracellular]
